SynGO synapse annotation of Syt10
GO-CAM causal activity model. Organism: Mus musculus.
Rationale: Figure 4B: "Approximately half of the presynaptic dendritic terminals of mitral cells, identified by vGlut1 staining, were positive for Syt10 (47% ± 11%, n = 3 mice; Figures 4E, 4F, and S5), suggesting that a considerable proportion of Syt10-containing vesicles that mediate IGF1 exocytosis in mitral cells are in close proximity to reciprocal M-G-M synapses.". Experimental description: "Adult mice (age between 3 to 5 months old) with or without prior viral injections were used "

Annotated activities:
1. activity of Syt10 [PMID 28683263]
   occurs in: presynapse (part of glutamatergic synapse (part of olfactory bulb)) [PMID 28683263]

Gene products: Syt10